Relations of Homo sapiens NPPC in Comparative Toxicogenomics Database, through Pathway Commons
Pathway Commons computed the links between genes from records about chemicals. Many just mean that two genes share a chemical or a treatment in the cited papers.

NPPC has its expression controlled by ESR1 [PMID 25136773]; KLF2 [PMID 19815564].
NPPC is affected by 17beta-estradiol [PMID 9435603, 23019147, 25136773]; 17beta-hydroxy-5alpha-androstan-3-one [PMID 29581250]; 4,4'-sulfonyldiphenol [PMID 34831106]; Lactic Acid [PMID 30851411]; Resveratrol [PMID 19815564]; S-(1,2-dichlorovinyl)-L-cysteine [PMID 35811015]; aflatoxin B1 [PMID 21641981]; aldehyde [PMID 25014914]; aristolochic acid A [PMID 33212167]; arsenite(3-) [PMID 23974009]; benzo[a]pyrene [PMID 27901495]; bisphenol A [PMID 31230753, 34831106]; bisphenol F [PMID 34831106]; butanal [PMID 26079696]; calcitriol [PMID 21592394]; cisplatin [PMID 27392435]; dexamethasone [PMID 25136773]; fonofos [PMID 22847954]; fulvestrant [PMID 34831106]; genistein [PMID 23019147, 25136773, 32186404]; lead(0) [PMID 28903495]; lipopolysaccharide [PMID 35811015]; methylisothiazolinone [PMID 31629900]; parathion [PMID 22847954]; pentanal [PMID 26079696].
NPPC is affected by poly(amido amine) [PMID 23806026]; propanal [PMID 26079696]; rotenone [PMID 29955902]; silicon dioxide [PMID 23806026]; terbufos [PMID 22847954]; testosterone [PMID 21592394]; urethane [PMID 28818685]; valproic acid [PMID 29154799].